Regulon: UraR regulon
Organism: Burkholderia sp. 383
Source: RegPrecise 3
Regulator type: Transcription factor
Size: 7 genes in 1 operons
Method: comparative genomics reconstruction; positions are relative to the first gene's start codon
Biological process: Pyrimidine utilization
Effector: Uracil
Regulator family: GntR/Others
Regulator locus tag: Bcep18194_A5281
Regulog: UraR - Burkholderia

Regulated operons:
Operon uraR-pbuT-hyuE-COG0726-uraO-allC-allA
  Sites: TTTGTCAACAAA at -190 (score 5.2); ATTGTTGACAAT at -47 (score 5.2)
  uraR (Bcep18194_A5281): Predicted transcriptional regulator for pyrimidine utilization, GntR family
  pbuT (Bcep18194_A5280): Xanthine/uracil permease
  hyuE (Bcep18194_A5279): Hydantoin racemase (EC 5.1.99.-)
  COG0726 (Bcep18194_A5278): putative polysaccharide deacetylase family protein
  uraO (Bcep18194_A5277): Urate oxidase (EC 1.7.3.3)
  allC (Bcep18194_A5276): Allantoicase (EC 3.5.3.4)
  allA (Bcep18194_A5275): Ureidoglycolate hydrolase (EC 3.5.3.19)
